Text mining of the figure suggests these Homo sapiens genes: TLR4, RAC1, PAK1, IL1B
Text mining of the figure suggests these Mus musculus genes: Rac1, Pak1, Il1b

Caption: The bacterium Helicobacter pylori is a well-studied example of a pathogen manipulating host PAK1 signalling. (A) Upon infection of human epithelial cells, H. pylori activates Rac1 and stimulates recruitment of PAK1 to active Rac1 in a T4SS-dependent manner (pathway 1). H. pylori also induces interaction between PAK1 and NIK (pathway 2). Such interaction and subsequent phosphorylation of NIK by PAK1 have been proposed to be required for NF-κB activation in H. pylori infection []. Moreover, H. pylori is capable of stimulating NF-κB activation in a PAK1-dependent pathway through αPix (pathway 3). NF-κB activation and recruitment of PAK1 to active Rac1 both appear to require the T4SS, a complex macromolecular transporter and key virulence factor of H. pylori [] (see ). CagA, the protein cargo of T4SS, has been shown to form a complex with αPix during H. pylori infection []. The T4SS is shown in red. Phosphorylation is indicated by the symbol “p”. Proteins identified to interact with PAK1 in H. pylori-infected epithelial cells are shown in yellow. (B) Upon stimulation of the human macrophage cell line, THP-1, purified H. pylori LPS can induce IL-1β secretion in a TLR4-dependent manner via post-translational (1) and transcriptional (2) pathways []. In the former pathway, H. pylori LPS stimulates Rac1 activity and the kinase activity of PAK1, triggering interaction of PAK1 with caspase-1 and possibly the subsequent phosphorylation of caspase-1 at S376 by PAK1. Phosphorylated caspase-1 then cleaves pro-IL-1β into mature active IL-1β. H. pylori LPS can also activate IL-1β expression at the transcriptional level via NF-κB-activation in a manner that requires the kinase activities of both PAK1 and IKKβ. It has been proposed that the up-regulation of IL-1β expression by H. pylori LPS involves the PI3K/Rac1/PAK1 signalling axis []. In-depth understanding of the molecular mechanism by which the kinase activity of PAK1 is modulated in these various pathways is warranted.
Paper: Subverting Host Cell P21-Activated Kinase: A Case of Convergent Evolution across Pathogens. Simona John von Freyend, et al. Pathogens. 2017 Jun;6(2):17. PMC5488651, F3
Pathway figure: Bacterium Helicobacter pylori is a well-studied example of a pathogen manipulating host PAK1 signalling
